# beta-1,4-mannosyl-glycoprotein beta-1,4-N-acetylglucosaminyltransferase
KEGG ortholog K00737
Symbol: MGAT3
EC: 2.4.1.144

[Reactions catalysed]
* UDP-N-acetyl-D-glucosamine + G00015 <=> UDP + G00019 (R05986)

[Pathways]
* N-Glycan biosynthesis (map00510)
* Metabolic pathways (map01100)

[Modules]
* N-glycan biosynthesis, complex type (M00075)

[Functional classification]
* KEGG Orthology (KO) > Brite Hierarchies > Protein families: metabolism > Glycosyltransferases
* Enzymes > 2. Transferases > 2.4  Glycosyltransferases > 2.4.1  Hexosyltransferases > 2.4.1.144  beta-1,4-mannosyl-glycoprotein 4-beta-N-acetylglucosaminyltransferase
* Glycosyltransferases > Glycan extension > N-Glycan
* Glycosyltransferase reactions [br08203.html] > N-Acetylglucosaminyltransferase reactions

[Genes in model organisms]
* Homo sapiens (human): MGAT3
* Mus musculus (house mouse): Mgat3
* Drosophila melanogaster (fruit fly): Mgat3
* Arabidopsis thaliana (thale cress): AT1G12990, AT1G67880, AT2G13290, AT3G01620, AT3G27540, AT5G14480
* Rattus norvegicus (rat): Mgat3
* Danio rerio (zebrafish): mgat3a, mgat3b
* Oryza sativa japonica (Japanese rice): 4329853, 4329854, 4336162, 4352772

[Cross-references]
* GO: 0003830
* CAZy: GT17

[References]
* Priatel JJ et al. Isolation, characterization and inactivation of the mouse Mgat3 gene: the bisecting N-acetylglucosamine in asparagine-linked oligosaccharides appears dispensable for viability and reproduction. Glycobiology 7:45-56 (1997) PMID:9061364
